Four key mechanisms of gut microbiome associated with the occurrence and progression of colorectal cancer a
Biological and Clinical Characteristics of Proximal Colon Cancer: Far from Its Anatomical Subsite. Qing Yang, et al. Int J Med Sci. 2024;21(10). PMC11302569, F3

Four key mechanisms of gut microbiome associated with the occurrence and progression of colorectal cancer a. The inflammation pathway triggered by toxins secreted by the gut microbiome, such as Salmonella or E. coli, can lead to chronic inflammation and an increase in reactive oxygen species (ROS) within the mucosal lining, resulting in DNA damage. b. Tumor microenvironment (TME): Certain microorganisms like Fusobacterium nucleatum and Bacteroides fragilis have the ability to modulate the density of different types of T cells, creating a tumor microenvironment that promotes tumor initiation and progression. c. Bacterial components can promote tumor cell proliferation through the NF-κB pathway, for example, via putative cell wall binding repeat 2 (PCWBR2) surface protein produced by Peptostreptococcus anaerobius. d. Senescence and tumor growth can be facilitated by specific strains of E. coli that produce colistin-encoded enzymes responsible for hepatocyte growth factor (HGF) synthesis

Possible Homo sapiens genes, matched automatically to the figure's text: APP, CCR6, CD4, HGF
